Relations of Homo sapiens NARS1 in KEGG, through Pathway Commons
Pathway Commons derived these pairs by rule from the database's reactions. Any PMIDs belong to those reactions, and may not test the pair.

NARS1 catalyses a step that follows the step catalysed by ASNS [PMID 2564390, 9421509]; ASPG.
NARS1 catalyses a step that precedes the step catalysed by ACSL4; ACSM5; ACSS2; ADK; ADPGK; ASNS; ASS1; CARNS1; DCK; FBP1; GMPS; HLCS; LIPT1; NADSYN1; NME1; NME1-NME2; NME2; NME3; NME4; NME5; NME6; NME7; NT5C; PAPSS2; PKLR.
NARS1 catalyses a step that precedes the step catalysed by PKM; PPCS; SEPHS1; SLC27A5.